MNXR149620: acyl-CoA: phytosphingosine N-acyltransferase

Reaction: (4R)-hydroxysphinganine (MNXM1104918) + C26-CoA (MNXM145631) = CoA (MNXM727276) + Ceramide II (MNXM729911)
Not balanced or not checked.
Compounds:
- (4R)-hydroxysphinganine (MNXM1104918; chebi:64124), C18H40NO3, charge 1, SMILES CCCCCCCCCCCCCC[C@@H](O)[C@@H](O)[C@@H]([NH3+])CO
- C26-CoA (MNXM145631; keggC:C12146), C22H35N7O17P3S*, charge 0, SMILES [*]C(=O)SCCNC(=O)CCNC(=O)[C@H](O)C(C)(C)COP(=O)(O)OP(=O)(O)OC[C@H]1O[C@@H](N2C=NC3=C2N=CN=C3N)[C@H](O)[C@@H]1OP(=O)(O)O
- CoA (MNXM727276; chebi:57287), C21H32N7O16P3S, charge -4, SMILES CC(C)(COP(=O)([O-])OP(=O)([O-])OC[C@H]1O[C@@H](N2C=NC3=C2N=CN=C3N)[C@H](O)[C@@H]1OP(=O)([O-])[O-])[C@@H](O)C(=O)NCCC(=O)NCCS
- Ceramide II (MNXM729911; seedM:cpd08927), C19H38NO4*, charge 0, SMILES [*]C(=O)N[C@@H](CO)[C@H](O)[C@H](O)CCCCCCCCCCCCCC
EC numbers: 2.3.1.24 (sphingosine N-acyltransferase)

The same reaction in each source database:
- ModelSEED rxn07110 (acyl-CoA: phytosphingosine N-acyltransferase; Acyl-CoA: phytosphingosine N-acyltransferase; R06527): Phytosphingosine + C26-CoA = CoA + H+ + Ceramide II
